Reaction catalysed:
- nicotinate + NADP(+) = NAADP(+) + nicotinamide
Rhea reactions: nicotinate + NADP(+) = NAADP(+) + nicotinamide (RHEA:38599)

Swiss-Prot proteins (7 in 7 organisms):
- Aplysia californica (California sea hare): P29241
- Aplysia kurodai (Kuroda's sea hare): Q27312
- Homo sapiens (Human): CD38 (P28907)
- Macaca fascicularis (Crab-eating macaque) (Cynomolgus monkey): CD38 (Q5VAN0)
- Mus musculus (Mouse): Cd38 (P56528)
- Oryctolagus cuniculus (Rabbit): CD38 (Q9MZ03)
- Rattus norvegicus (Rat): Cd38 (Q64244)

This is EC 2.4.99.20, 2'-phospho-ADP-ribosyl cyclase/2'-phospho-cyclic-ADP-ribose transferase.
Other names: diphosphopyridine nucleosidase
Class: Transferases (EC 2.-.-.-) > Glycosyltransferases (EC 2.4.-.-) > Transferring other glycosyl groups (EC 2.4.99.-)
Comments:
- This multiunctional enzyme catalyzes both the removal of nicotinamide from NADP(+), forming 2'-phospho-cyclic ADP-ribose, and the addition of nicotinate to the cyclic product, forming NAADP(+), a calcium messenger that can mobilize intracellular Ca(2+) stores and activate Ca(2+) influx to regulate a wide range of physiological processes.
- In addition, the enzyme also catalyzes EC 3.2.2.6.
